CaMKII drome
Drosophila melanogaster, Phospho.ELM

Substrates and sites (2):
- CaMKII (Calcium/calmodulin-dependent protein kinase II): T287 RVASVVHRQETVDCLKKFNAR; T306 ARRKLKGAILTTMLATRNFSS; T307 RRKLKGAILTTMLATRNFSSR; PMID 14687552, 9648887
- eag (ether a go-go): T787 ASQATLARQDTIDEGGEVDSS; PMID 11980904
